Complex: SLC52A3-TMEM237 complex
Species: Homo sapiens
Database: CORUM
Functions: riboflavin transport
Cell line: intestinal epithelial cells
Purification: coimmunoprecipitation
Reference: PMID 30892938

Subunits (2):
- SLC52A3 (solute carrier family 52 member 3): Solute carrier family 52, riboflavin transporter, member 3
- TMEM237 (transmembrane protein 237): Transmembrane protein 237
